RHEA:60620: N-hexanoyl-sphing-4-enine-1-phosphocholine = N-(hexanoyl)-sphing-4-enine-1,3-cyclic phosphate + choline

Participants:
- N-hexanoyl-sphing-4-enine-1-phosphocholine [N-hexanoylsphingosine-1-phosphocholine]: CHEBI:78254; formula C29H59N2O6P, charge 0; SMILES CCCCCCCCCCCCC/C=C/[C@@H](O)[C@H](COP(=O)([O-])OCC[N+](C)(C)C)NC(=O)CCCCC
- N-(hexanoyl)-sphing-4-enine-1,3-cyclic phosphate [N-hexanoyl-sphingosine-1,3-cyclophosphate(1−)]: CHEBI:143883; formula C24H45NO5P, charge -1; SMILES CCCCCCCCCCCCC/C=C/[C@H]1OP(=O)([O-])OC[C@@H]1NC(=O)CCCCC
- choline: CHEBI:15354; formula C5H14NO, charge 1; SMILES C[N+](C)(C)CCO
Reaction SMILES (left to right): CCCCCCCCCCCCC/C=C/[C@@H](O)[C@H](COP(=O)([O-])OCC[N+](C)(C)C)NC(=O)CCCCC>>CCCCCCCCCCCCC/C=C/[C@H]1OP(=O)([O-])OC[C@@H]1NC(=O)CCCCC.C[N+](C)(C)CCO
Status: approved, chemically balanced.
Specific form of: an N-(acyl)-sphingosylphosphocholine = an N-(acyl)-sphingosyl-1,3-cyclic phosphate + choline (RHEA:60652)

Enzymes curated in Swiss-Prot (4 proteins, 2 organisms):
- Loxosceles arizonica (Arizona brown spider): Dermonecrotic toxin LarSicTox-betaID1 (A0A0D4WTV1; experimental; PMID:25752604); Dermonecrotic toxin LarSicTox-alphaIB2bi (Q4ZFU2; experimental; PMID:24009677, PMID:25752604)
- Sicarius terrosus (Cave spider): Dermonecrotic toxin StSicTox-betaIB1i (A0A0D4WV12; experimental; PMID:25752604); Dermonecrotic toxin StSicTox-betaIC1 (C0JB39; by similarity)

Literature: PMID:25752604, PMID:24009677
